MNXR135385: L-Alanyl-tRNA:UDP-N-acetylmuramoyl-L-alanyl-D-glutamyl-L-lysyl-D-

Reaction: 5 Glycyl-tRNA(Gly) + undecaprenyldiphospho-N-acetyl-(N-acetylglucosaminyl)muramoyl-L-alanyl-D-glutaminyl-L-lysyl-D-alanyl-D-alanine = undecaprenyldiphospho-N-acetyl-(N-acetylglucosaminyl)muramoyl-L-alanyl-D-glutaminyl-(glycyl)5-L-lysyl-D-alanyl-D-alanine + 5 a tRNAGly
Not balanced or not checked.
Compounds:
- Glycyl-tRNA(Gly) (MNXM741183; seedM:cpd12100)
- undecaprenyldiphospho-N-acetyl-(N-acetylglucosaminyl)muramoyl-L-alanyl-D-glutaminyl-L-lysyl-D-alanyl-D-alanine (MNXM88510; chebi:28267)
- undecaprenyldiphospho-N-acetyl-(N-acetylglucosaminyl)muramoyl-L-alanyl-D-glutaminyl-(glycyl)5-L-lysyl-D-alanyl-D-alanine (MNXM88509; chebi:27523)
- a tRNAGly (MNXM90340; metacycM:GLY-tRNAs), C28H34N11O21P3*, charge -3, SMILES [*]OP(=O)([O-])OC[C@H]1O[C@@H](N2C=CC(N)=NC2=O)[C@H](O)[C@@H]1OP(=O)([O-])OC[C@H]1O[C@@H](N2C=CC(N)=NC2=O)[C@H](O)[C@@H]1OP(=O)([O-])OC[C@H]1O[C@@H](N2C=NC3=C(N)N=CN=C32)[C@H](O)[C@@H]1O
EC numbers: 2.3.2.10 (UDP-N-acetylmuramoylpentapeptide-lysine N(6)-alanyltransferase)

The same reaction in each source database:
- ModelSEED rxn06836 (L-Alanyl-tRNA:UDP-N-acetylmuramoyl-L-alanyl-D-glutamyl-L-lysyl-D-; alanyl-D-alanine N6-alanyltransferase): Undecaprenyl-diphospho-N-acetylmuramoyl-(N-acetylglucosamine)-L-alanyl-D-glutaminyl-L-lysyl-D-alanyl-D-alanine + 5 Glycyl-tRNA(Gly) = 5 H+ + Undecaprenyl-diphospho-N-acetylmuramoyl-(N-acetylglucosamine)-L- alanyl-D-glutaminyl-L-lysyl-(glycyl)5-D-alanyl-D-alanine + 5 tRNA(Gly)
